Vps54 mouse PMID:19013502
GO-CAM causal activity model. Organism: Mus musculus.

Activities:
1. activity of Vps54 [PMID 19013502]
   occurs in: spinal cord [PMID 19013502]
   part of: gene expression [PMID 19013502]

2. activity of Vps54 [PMID 19013502]
   occurs in: cytoplasm [PMID 19013502]

3. activity of Vps54 [PMID 19013502]
   part of: ubiquitin recycling [PMID 19013502]

4. activity of Vps54 [PMID 19013502]
   part of: intracellular protein localization [PMID 19013502]

Gene products: Vps54